Caption: Glucose-sensing by glucokinase. The insulin release is stimulated by high plasma glucose concentrations triggered by a signaling pathway in pancreatic islets through ATP biosynthesis during glycolysis. For details see text.
Paper: Lp(a) and the Risk for Cardiovascular Disease: Focus on the Lp(a) Paradox in Diabetes Mellitus. Karam M. Kostner, et al. Int J Mol Sci. 2022 Apr;23(7):3584. PMC8998850, F10
Pathway figure: Lp(a) and the Risk for Cardiovascular Disease: Focus on the Lp(a) Paradox in Diabetes Mellitus
